Transcription factor: NCOA2 (nuclear receptor coactivator 2)
Species: Homo sapiens
Database: OmniPath curated transcription factor targets

Targets, with the resources that list them (1):
- AR (androgen receptor): CollecTRI, DoRothEA, ExTRI, GEREDB, TRRUST; PMID 14662770, 16344550, 17079484, 18178153, 19305643
